Pathway: acetyl-CoA biosynthesis
Organism: Helicobacter hepaticus (strain ATCC 51449 / 3B1)

Class: Metabolic intermediate biosynthesis

Sub-pathway: acetyl-CoA from acetate
Step 1 of 2: Acetate kinase, gene ackA (HH_1308), UniProt Q7VGL3, EC 2.7.2.1
  acetate + ATP = acetyl phosphate + ADP [RHEA:11352]
  Cofactors: Mg(2+), Mn(2+)
  Location: Cytoplasm
  Function: Catalyzes the formation of acetyl phosphate from acetate and ATP. Can also catalyze the reverse reaction.
  Evidence for the pathway: by sequence model
